Caption: Map of drought‐responsive soybean metabolites. Lime green lines indicate confirmed metabolic pathways in soybean. Red points indicate all drought‐responsive compounds identified by GC–MS. Insets show representative 2D image of abundance per genotype (S‐81, S; Virginia, V), treatment (phosphate sufficient, +; phosphate deficient, −), and time period (predrought, PD; drought, D), for select soybean metabolites. Colorbars on insets represent abundance from absent (black), low (blue) to high (yellow). Inset compounds are described in Table S5; full list of identified compounds is listed in Table S5. Connecting line colors indicate metabolite pathway function: Red—nucleotide metabolism; orange—amino acid metabolism; light pink—cofactor and vitamin biosynthesis; dark pink—other secondary metabolites; teal—lipid metabolism; blue—carbohydrate metabolism. Background map was generated using KEGG Mapper (Kanehisa et al. 2022)
Paper: Integrating Remote Sensing and Metabolomics to Assess Synergistic Effects of Phosphate Deficiency, Drought, and AMF Symbiosis in Soybean. Muhammad Adeel Hassan, et al. Physiol Plant. 2026 Jan 19;178(1). PMC12813589, F9
Pathway figure: Map of drought‐responsive soybean metabolites
